Pathway figure: Theoretical model of how genetic polymorphisms influence symptom burden during breast cancer treatment
Paper: Variations in COMT and NTRK2 Influence Symptom Burden in Women Undergoing Breast Cancer Treatment. Erin E. Young, et al. Biol Res Nurs. 2017 May;19(3):318-328. PMC5873314, F1
Text mining of the figure suggests these Homo sapiens genes: NGF, COMT, BDNF

Caption: Theoretical model of how genetic polymorphisms influence symptom burden during breast cancer treatment. Both breast cancer and breast cancer treatment have been shown to activate the immune response and subsequently increase the levels of circulating cytokines. In this way, expression of the neurotrophins’ nerve growth factor and brain-derived neurotrophic factor (BDNF) are both modulated by proinflammatory cytokines. These two neurotrophins bind the TrkA and TrkB receptors encoded by the genes NTRK1 and NTRK2, respectively, and exert their downstream effects related to neuronal function and neural plasticity, specifically in relation to mood, sleep, and pain. We hypothesize that polymorphisms within the genes encoding TrkA and/or TrkB could alter the structure and/or function of the ligand-receptor relationship and thereby contribute to differential susceptibility to the behavioral effects of breast cancer and breast cancer treatment through their role in this pathway. Individual differences in activity of catechol-O-methyltransferase (COMT), an enzyme responsible for the degradation of catecholamine neurotransmitters and encoded by COMT, have been implicated in a number of psychological outcomes, including mood alterations, psychoses, and pain susceptibility. Both BDNF and COMT play a role in modulating dopamine signaling, a process thought to play a role in the etiology of several symptoms following breast cancer diagnosis and treatment.
